Text mining of the figure suggests these Homo sapiens genes: STAT3, ARNT, XIAP

Caption: Figure shows scheme of VEGF receptor signaling pathway in CLL as well as aspects of pathway targeted by bevacizumab, AZD2171, and sunitinib malate.
Paper: Phase II Trials of Single Agent Anti-VEGF Therapy for Patients with Chronic Lymphocytic Leukemia (CLL). Tait Shanafelt, et al. Leuk Lymphoma. ;51(12):2222-2229. PMC3928074, F1
Pathway figure: Phase II Trials of Single Agent Anti-VEGF Therapy for Patients with Chronic Lymphocytic Leukemia (CLL)
